CCT8 (Homo sapiens): relations recorded in Comparative Toxicogenomics Database
Pathway Commons computed the links between genes from records about chemicals. Many just mean that two genes share a chemical or a treatment in the cited papers.

CCT8 has its expression controlled by NAT10 [PMID 35877022].
CCT8 has its state changed by ABCC1 [PMID 12018890, 23052202, 26598702]; AQP7 [PMID 11972053, 32406909]; AQP9 [PMID 11972053, 15336539, 16968895, 19100828, 19341753, 23563754 and 3 more]; AS3MT [PMID 28537708, 32406909]; CSF3 [PMID 22940758, 26598702]; CTSL [PMID 23968587, 32406909]; GSTO1 [PMID 16930657, 32406909]; OGA; PNP [PMID 12928150, 19248796, 32406909]; SLC2A1 [PMID 17064664, 26598702]; SLCO1B1 [PMID 16479312, 32406909].
CCT8 is affected by (-)-epigallocatechin 3-gallate [PMID 31195006]; 2,3,7,8-tetrachlorodibenzodioxine [PMID 15056799, 19770486, 21570461, 22574217, 24680724]; 4,4'-sulfonyldiphenol [PMID 34186270]; Arsenic Trioxide [PMID 20458559, 26598702]; Bisphenol B [PMID 34186270]; CGP 52608 [PMID 28238834]; Cuprizon [PMID 34122009]; FR900359 [PMID 37730182]; Resveratrol [PMID 23557933]; acrylamide [PMID 32763439]; arsenite(3-) [PMID 32406909]; benzatropine [PMID 34122009]; bisphenol A [PMID 34186270]; bisphenol F [PMID 34186270]; cadmium atom [PMID 35301059]; caffeine [PMID 31195006]; cannabidiol [PMID 34122009]; chloropicrin [PMID 26352163]; copper(II) oxide [PMID 25470785]; dicrotophos [PMID 28302478]; doxorubicin [PMID 29803840]; enzyme inhibitor [PMID 23301498]; haloperidol [PMID 34122009]; hydroquinone O-beta-D-glucopyranoside [PMID 17103032]; ivermectin [PMID 32959892].
CCT8 is affected by microcystin RR [PMID 19111056]; ochratoxin A [PMID 26861962]; ozone [PMID 35430440]; ribonucleotide; sodium arsenite [PMID 20050688, 30528433]; tanespimycin [PMID 31370342].
CCT8 is in a complex with G3BP1; RORA.